Target: HTR3A+HTR3B
Organism: Homo sapiens
Identifier: complex of O95264_P46098

Regulation collected from pathway and interaction resources:
5202 acts on HTR3A+HTR3B [Guide2Pharma; PMID 10521471, 10825381, 16081679, 9950429]

Intercellular roles and location: cell surface, ion channel, plasma membrane, receptor, transmembrane, transporter